Indinavir
Rattus norvegicus, Comparative Toxicogenomics Database, MeSH D019469

Interactions in context:
- Indinavir inhibits the reaction [Lipopolysaccharides results in increased expression of MMP2 mRNA] (PMID 14662518)
- Indinavir inhibits the reaction [Lipopolysaccharides results in increased expression of MMP2 protein] (PMID 14662518)
- Indinavir inhibits the reaction [Lipopolysaccharides results in increased secretion of MMP2 protein] (PMID 14662518)
- Indinavir inhibits the reaction [Lipopolysaccharides results in increased expression of MMP9 mRNA] (PMID 14662518)
- Indinavir inhibits the reaction [Lipopolysaccharides results in increased expression of MMP9 protein] (PMID 14662518)
- Indinavir inhibits the reaction [Lipopolysaccharides results in increased secretion of MMP9 protein] (PMID 14662518)
- [Indinavir results in decreased activity of SLC2A4 protein] inhibits the reaction [Resveratrol results in increased uptake of Deoxyglucose] (PMID 18601907)
